Organism: Shigella boydii serotype 18 (strain CDC 3083-94 / BS512)

Sub-pathway: AMP from ADP
Step 1 of 1: Adenylate kinase, gene adk (SbBS512_E0406), UniProt B2U4S7, EC 2.7.4.3
  AMP + ATP = 2 ADP [RHEA:12973]
  Location: Cytoplasm
  Function: Catalyzes the reversible transfer of the terminal phosphate group between ATP and AMP. Plays an important role in cellular energy homeostasis and in adenine nucleotide metabolism.
  Evidence for the pathway: by sequence model

Sub-pathway: AMP from adenine
Step 1 of 1: Adenine phosphoribosyltransferase, gene apt (SbBS512_E0401), UniProt B2U4S2, EC 2.4.2.7
  AMP + diphosphate = 5-phospho-alpha-D-ribose 1-diphosphate + adenine [RHEA:16609]
  Location: Cytoplasm
  Evidence for the pathway: by sequence model

Pathway: AMP biosynthesis via salvage pathway (purine metabolism) in Shigella boydii serotype 18 (strain CDC 3083-94 / BS512).
